C20823 (cpd31380) in ModelSEED biochemistry

formula C11H16N2O3S, charge 0, mass 256.0882; SMILES C/C=C1\C(=O)N2C1CC(SCC[NH3+])C2C(=O)[O-]; InChIKey UEEANQLHOGGVHW-KXFIGUGUSA-N

Synonyms: Carbapenem biosynthesis intermediate 4

KEGG C20823

Formed in:
- S-Adenosyl-L-methionine + C20822 <=> S-Adenosyl-homocysteine + H+ + C20823 (rxn40484)
- C20819 => 2 H+ + C20823 (rxn40485)